# SRCAP (Snf2 related CREBBP activator protein)

Organism: Homo sapiens
Source: CollecTRI2
Regulator class: DNA-binding transcription factor
Content: signed links from curated resources and from text mining of abstracts (ExTRI2); counts in brackets are statements of an increase or a decrease

Activated targets (8):
- AR (androgen receptor): ExTRI2; PMID 20432434
- FLAD1 (flavin adenine dinucleotide synthetase 1): ExTRI2 (2 up, 0 down); PMID 17617668
- PCK2 (phosphoenolpyruvate carboxykinase 2, mitochondrial): ExTRI2, TRRUST (2 up, 0 down); PMID 11522779
- GAL (galanin and GMAP prepropeptide): ExTRI2; PMID 11522779
- KLK3 (kallikrein related peptidase 3): ExTRI2, TRRUST, SIGNOR (6 up, 0 down); PMID 20432434
- G3BP1 (G3BP stress granule assembly factor 1): ExTRI2 (2 up, 0 down); PMID 17617668
- HES1 (hes family bHLH transcription factor 1): ExTRI2 (2 up, 0 down); PMID 21673954
- PRDM16 (PR/SET domain 16): ExTRI2; PMID 32449550

Repressed targets (1):
- CDKN1A (cyclin dependent kinase inhibitor 1A): ExTRI2; PMID 10702287, 21785598

Targets with no sign in the literature, given a positive sign by the database's default rules (4):
- CCND2 (cyclin D2): ExTRI2; PMID 34810221
- GPR107 (G protein-coupled receptor 107): ExTRI2; PMID 29925408
- MYOG (myogenin): ExTRI2; PMID 20473270
- ZSCAN2 (zinc finger and SCAN domain containing 2): ExTRI2; PMID 35244684
